Tmsb4x (MGI:MGI:99510)
GO-CAM causal activity model. Organism: Mus musculus.

Annotated activities:
- Tmsb4x acts causally upstream of or within regulation of cell migration [direct assay: PMID 15565145]
- Tmsb4x has protein binding; input Ilk [physical interaction: PMID 15565145]
- Tmsb4x has protein binding; input Lims1 [physical interaction: PMID 15565145]
Other statements:
- Tmsb4x (located in cytosol (part of heart)) [direct assay: PMID 15565145]
- Tmsb4x (located in nucleus (part of heart)) [direct assay: PMID 15565145]